# EBAFa complex

Organism: Homo sapiens
Source: CORUM
Purification: anti bait coimmunoprecipitation; molecular sieving
Reference: PMID 12665591

ENL associates and cooperates with SWI/SNF complexes to activate transcription of the promoter of HoxA7, a downstream target essential for oncogenic activity of ENL. Three other subunits of the complex were found in the analysis, which have not been further characterized: EBAF140, EBAF100 and EBAF70.

Subunits (10):
- SMARCC2 (SWI/SNF related BAF chromatin remodeling complex subunit C2): SWI/SNF complex subunit SMARCC2
- ARID1A (AT-rich interaction domain 1A): AT-rich interactive domain-containing protein 1A
- MLLT1 (MLLT1 super elongation complex subunit): Protein ENL
- SMARCD1 (SWI/SNF related BAF chromatin remodeling complex subunit D1): SWI/SNF-related matrix-associated actin-dependent regulator of chromatin subfamily D member 1
- SMARCE1 (SWI/SNF related BAF chromatin remodeling complex subunit E1): SWI/SNF-related matrix-associated actin-dependent regulator of chromatin subfamily E member 1
- SMARCA4 (SWI/SNF related BAF chromatin remodeling complex subunit ATPase 4): Transcription activator BRG1
- ACTL6A (actin like 6A): Actin-like protein 6A
- SMARCC1 (SWI/SNF related BAF chromatin remodeling complex subunit C1): SWI/SNF complex subunit SMARCC1
- SMARCB1 (SWI/SNF related BAF chromatin remodeling complex subunit B1): SWI/SNF-related matrix-associated actin-dependent regulator of chromatin subfamily B member 1
- SMARCD2 (SWI/SNF related BAF chromatin remodeling complex subunit D2): SWI/SNF-related matrix-associated actin-dependent regulator of chromatin subfamily D member 2

Synonyms: ENL-associated BAF250a-containing SWI/SNF complex
Functions: DNA binding; chromosome; DNA topological change; positive regulation of DNA-templated transcription; chromosome organization
